R-S-Alanylglycine (cpd12762) in ModelSEED biochemistry

formula C5H8N2O3RS, charge -1, mass 177.0

Formed in:
- H2O + R-S-Glutathione <=> L-Glutamate + H+ + R-S-Alanylglycine (rxn06528, EC 2.3.2.2)
- Glycine + R-S-Alanine <=> H2O + H+ + R-S-Alanylglycine (rxn06825, EC 3.4.11.2)
- L-Alanine + GSH <=> Cys-Gly + R-S-Alanylglycine (rxn12899)
Consumed in:
- R-S-Alanylglycine <=> Glycine + R-S-Alanine (rxn31267, EC 3.4.11.1, 3.4.11.23)